A human disease entry

## Genes
BCKDK (branched chain keto acid dehydrogenase kinase)

Name of this disease: Branched-chain ketoacid dehydrogenase kinase deficiency
KEGG disease H02136
Also called: BCKDK deficiency
Category: Inherited metabolic disorder

Branched-chain ketoacid dehydrogenase kinase (BCKDK) deficiency is a familial comorbid intellectual disability, autism, and epilepsy, caused by mutations in the BCKDK. Patients also showed abnormally low plasma levels of branched-chain amino acids.

## Classification
Human diseases in ICD-11 classification > 05 Endocrine, nutritional or metabolic diseases > Metabolic disorders > Inborn errors of metabolism > 5C50  Inborn errors of amino acid or other organic acid metabolism

## Cross-references
ICD-11: 5C50.DY
OMIM: 614923

## References
Garcia-Cazorla A et al. Two novel mutations in the BCKDK (branched-chain keto-acid dehydrogenase kinase) gene are responsible for a neurobehavioral deficit in two pediatric unrelated patients. Hum Mutat 35:470-7 (2014) doi:10.1002/humu.22513
Novarino G et al. Mutations in BCKD-kinase lead to a potentially treatable form of autism with epilepsy. Science 338:394-7 (2012) doi:10.1126/science.1224631
